# SAH_riboswitch regulon

Organism: Dechloromonas aromatica RCB
Source: RegPrecise 3
Regulator type: RNA regulatory element
Size: 5 genes in 2 operons
Method: comparative genomics reconstruction; positions are relative to the first gene's start codon

Regulated operons:
Operon ahcY-PF04020-COG1189-metF
  Element: ACCTACCGAGGGGCG... at -144 (score 45.7)
  ahcY (Daro_0186): Adenosylhomocysteinase (EC 3.3.1.1)
  PF04020 (Daro_0185): Predicted membrane protein
  COG1189 (Daro_0184): S-adenosyl-L-methionine-dependent RNA binding methyltransferase
  metF (Daro_0183): 5,10-methylenetetrahydrofolate reductase (EC 1.5.1.20)
Operon metH
  Element: TTCTGCCGAGGAGCG... at -152 (score 60.1)
  metH (Daro_0046): 5-methyltetrahydrofolate--homocysteine methyltransferase (EC 2.1.1.13)

Biological process: Methionine metabolism
Effector: S-adenosylhomocysteine
Regulator family: RF01057
Regulog: SAH_riboswitch - Various betaproteobacteria
